Caption: Structures of Vitamin K and biosynthesis in green plastids. (A) Chemical structure of Vitamin K1 (Phylloquinone) and Vitamin K2 (menaquinone/MK4). Phylloquinone is present as a bound co-factor in photosystem 1 (PS1) of most cyanobacteria and plants. Hydroxyphylloquinone has been shown to replace phylloquinone in PS1 of the green alga Chlamydomonas reinhardtii and is reported in this work as the major naphtoquinone of the glaucophyte Cyanophora paradoxa. Vitamin Ks are composed of a 2-methyl-1,4-naphthoquinone ring coupled to various types of polyprenyl chains. This chain consists of phytyl in phylloquinones which is a reduced form of the geranyl geranyl diphosphate found in menaquinone-4 (MK 4). Menaquinones are characterized by the presence of polyunsaturated polyprenyl chains of various lengths synthesized by polymerization of the MEP pathway 5 carbon products IPP and DMAPP in bacteria. MK4 is characterized by a degree of polymerization of 4 and thus contains 20 carbon units. Menaquinones shuttle electrons between different respiratory complexes in anaerobic respiration or aerobic respiration in a microaerophilic environment. Phylloquinone is unable to supply this particular function. Mutants defective for vitamin K synthesis in algae and cyanobacteria substitute phylloquinone/menaquinone by plastoquinone for PSI function and thereby become highly light sensitive. (B) Synthesis of phylloquinone in plants. The end product of the shikimate pathway (chorismate) is converted in 4 steps in the chloroplast to O-succinyl benzoate (OSB) by a large protein called “phyllo” consisting of a fusion of the MenF, MenD, MenC and MenH gene products derived from the bacterial Men pathway of menaquinone synthesis. OSB diffuses out to the peroxisome where it is converted to DHNA (1.4-dihydroxy-2-naphthoate) in 3 steps (catalyzed by MenE, MenB and DHNAT) and diffuses back to the plastid. The isoprenoid polyprenyl (phytyl) tail is added to DHNA by the MenA gene product. The DHNA ring is then reduced by the NDC1 NADPH dehydrogenase and methylated by the MenG gene product. In bacteria MK4 is synthesized by transfer to the quinone core of geranylgeranyl diphosphate (GGPP). Synthesis of GGPP in bacteria and plants involves the transfer of 3 IPP molecules onto a single DMAPP acceptor by geranylgeranyl diphosphate synthase (GGPPS). Phylloquinone instead of MK4 is synthesized specifically in cyanobacteria and plants because geranylgeranyl diphosphate is reduced by GGPP reductase (GGPPR) prior to its transfer to the quinone core by the Men A prenyl transferase. IPP and DMAP are the end products of the 8 steps MEP pathway in cyanobacteria and Archaeplastida.
Paper: Host-pathogen biotic interactions shaped vitamin K metabolism in Archaeplastida. U. Cenci, et al. Sci Rep. 2018;8:15243. PMC6189191, F1
Pathway figure: Structures of Vitamin K and biosynthesis in green plastids
